MNXR134564: reaction in the MetaNetX namespace

Reaction: 6-methylpretetramide (MNXM38883) = 4-hydroxy-6-methylpretetramide (MNXM5001)
Not balanced or not checked.
Compounds:
- 6-methylpretetramide (MNXM38883; chebi:132734), C20H14NO6, charge -1, SMILES CC1=C2C=CC=C(O)C2=C(O)C2=C(O)C3=C([O-])C(C(N)=O)=C(O)C=C3C=C12
- 4-hydroxy-6-methylpretetramide (MNXM5001; chebi:28464), C20H15NO7, charge 0, SMILES CC1=C2C=CC=C(O)C2=C(O)C2=C(O)C3=C(O)C(C(N)=O)=C(O)C(O)=C3C=C12

The same reaction in each source database:
- ModelSEED rxn03761: 6-Methylpretetramide = 4-Hydroxy-6-methylpretetramide
